MNXR162668: SK 2fe1s

Reaction: [2Fe-1S] desulfurated iron-sulfur cluster [side 1] = [2Fe-1S] desulfurated iron-sulfur cluster [side 2]
Mass and charge balanced. Transport between compartments.
Compounds:
- [2Fe-1S] desulfurated iron-sulfur cluster (MNXM147395; biggM:2fe1s)

The same reaction in each source database:
- BiGG SK_2fe1s_c (SK 2fe1s): [2Fe-1S] desulfurated iron-sulfur cluster [model boundary] = [2Fe-1S] desulfurated iron-sulfur cluster [cytosol]
